MNXR183259: CMP-N-acetylneuraminate:beta-D-galactosyl-(1->4)-N-acetyl-D-glucosaminyl-glycoprotein alpha-(2->3)-N-acetylneuraminyltransferase

Reaction: CMP + (Gal)1(GlcNAc)1(LFuc)1(Neu5Ac)1(Ser/Thr)1 = CMP-N-acetyl-beta-neuraminate + (Gal)1(GlcNAc)1(LFuc)1(Ser/Thr)1
Not balanced or not checked.

The same reaction in each source database:
- ModelSEED rxn39938 (CMP-N-acetylneuraminate:beta-D-galactosyl-(1->4)-N-acetyl-D-glucosaminyl-glycoprotein alpha-(2->3)-N-acetylneuraminyltransferase): CMP-N-acetylneuraminate + (Gal)1(GlcNAc)1(LFuc)1(Ser/Thr)1 = CMP + (Gal)1(GlcNAc)1(LFuc)1(Neu5Ac)1(Ser/Thr)1
- ModelSEED rxn39939 (CMP-N-acetylneuraminate:beta-D-galactosyl-(1->4)-N-acetyl-beta-D-glucosamine alpha-(2->6)-N-acetylneuraminyltransferase): CMP-N-acetylneuraminate + (Gal)1(GlcNAc)1(LFuc)1(Ser/Thr)1 = CMP + (Gal)1(GlcNAc)1(LFuc)1(Neu5Ac)1(Ser/Thr)1
